Possible Homo sapiens genes, matched automatically to the figure's text: IFI16, TLR3, CGAS, TBK1, IRF3, IRF7, IFNAR1, IFNAR2, IFNGR1, IFNGR2, JAK1, TYK2, JAK2, STAT1, STAT2, MTOR

Caption: cGAS, cyclic GMP-AMP synthase; DAI, DNA-dependent activator of interferon-regulatory factors; RIG-I, retinoic acid-inducible gene I; ISRE, interferon-sensitive response element
Paper: Interferon-driven Metabolic Reprogramming and Tumor Microenvironment Remodeling. Tzu-Hsuan Chang, et al. Immune Netw. 2025 Feb;25(1). PMC11896656, F1
Pathway figure: Interferon-driven Metabolic Reprogramming and Tumor Microenvironment Remodeling
